# MEL57A
Type: synthetic organic

Targets:
1. HCN1 [Hcn1] (channel blocker; pEC50 6.5; mouse; PMID 22091830)
2. HCN2 [Hcn2] (channel blocker; pEC50 4.9; mouse; PMID 22091830)
3. HCN4 [HCN4] (channel blocker; pEC50 4.1; human; PMID 22091830)